slc2a3a (ZFIN:ZDB-GENE-040718-390)
Organism: Danio rerio
Type: Gene Ontology causal activity model

Annotated activities:
- slc2a3a acts causally upstream of or within brain development [PMID 24529979]